PSK1 (SGD:S000000015)
GO-CAM causal activity model. Organism: Saccharomyces cerevisiae S288C.

Annotated activities:
- PSK1 acts in regulation of (1->6)-beta-D-glucan biosynthetic process [genetic interaction: PMID 17531808]
- PSK1 acts in negative regulation of glycogen biosynthetic process [mutant phenotype: PMID 12372297]
- PSK1 has protein kinase activity [high throughput direct assay: PMID 16319894]
- PSK1 has protein serine/threonine kinase activity [mutant phenotype: PMID 12372297]
Other statements:
- PSK1 (located in cytoplasm) [high throughput direct assay: PMID 14562095]